Protein lipoylation via endogenous pathway in Salmonella paratyphi A (strain AKU_12601)

Class: Protein modification

Sub-pathway: protein N(6)-(lipoyl)lysine from octanoyl-[acyl-carrier-protein]
Step 2 of 2: Lipoyl synthase, gene lipA (SSPA1953), UniProt B5BCG1, EC 2.8.1.8
  [[Fe-S] cluster scaffold protein carrying a second [4Fe-4S](2+) cluster] + N(6)-octanoyl-L-lysyl-[protein] + 2 oxidized [2Fe-2S]-[ferredoxin] + 2 S-adenosyl-L-methionine + 4 H(+) = [[Fe-S] cluster scaffold protein] + N(6)-[(R)-dihydrolipoyl]-L-lysyl-[protein] + 4 Fe(3+) + 2 hydrogen sulfide + 2 5'-deoxyadenosine + 2 L-methionine + 2 reduced [2Fe-2S]-[ferredoxin] [RHEA:16585]
  Cofactors: [4Fe-4S] cluster
  Location: Cytoplasm
  Function: Catalyzes the radical-mediated insertion of two sulfur atoms into the C-6 and C-8 positions of the octanoyl moiety bound to the lipoyl domains of lipoate-dependent enzymes, thereby converting the octanoylated domains into lipoylated derivatives.
  Evidence for the pathway: by sequence model
